Pathway figure: Inflammasome and pyroptosis in autoimmune liver diseases
Paper: Inflammasome and pyroptosis in autoimmune liver diseases. Jixuan Wang, et al. Front Immunol. 2023;14:1150879. PMC10030845, F1
Automatic matches of the figure's words to Homo sapiens gene names (unchecked): TLR4, MYD88, NLRP1, NLRP3, NLRP6, NLRC4, GSDMD

Caption: NLRP1, NLRP3, NLRP6, NLRC4, AIM2, and Pyrin can recruit procaspase-1 in an ASC-dependent manner, whereas NLRP1 and NLRC4 may also recruit procaspase-1 to the complex via CARD–CARD interactions. MAMPs and DAMPs are detected by TLR4, which induces the MyD88/NF-κB signaling pathway to produce pro-IL-1β and pro-IL-18. Activated caspase-1 promotes the maturation and secretion of IL-1β and IL-18 and cleaves GSDMD. The released active N-terminal domain of GSDMD causes membrane perforation and the release of the cell contents. LPS initiates pyroptosis via the noncanonical route by activating mouse caspase-4 and 5 or human caspase-11 to cleave GSDMD. The activated caspase-4, 5, and 11 cleave pannexin-1 and induce the release of ATP and K+, thereby activating the NLRP3 inflammasome. The efflux of K+ and ATP also activates P2X7, which forms a P2X7 pore in the cell membrane, promoting Ca2+ and Na+ influx. TWIK2 mediates K+ efflux in coordination with P2X7 and thus initiates P2x7-related pyroptotic cell death.
